Equation: (2E,6E)-farnesyl diphosphate + H2O = (+)-T-muurolol + diphosphate
Participants:
- (2E,6E)-farnesyl diphosphate [2-trans,6-trans-farnesyl diphosphate(3−)]: CHEBI:175763; formula C15H25O7P2, charge -3; SMILES CC(C)=CCC/C(C)=C/CC/C(C)=C/COP(=O)([O-])OP(=O)([O-])[O-]
- H2O [water]: CHEBI:15377; formula H2O, charge 0; SMILES O
- (+)-T-muurolol [(+)-Τ-muurolol]: CHEBI:63704; formula C15H26O, charge 0; SMILES CC1=C[C@@H]2[C@@H](C(C)C)CC[C@@](C)(O)[C@@H]2CC1
- diphosphate [diphosphate(3−)]: CHEBI:33019; formula HO7P2, charge -3; SMILES O=P([O-])([O-])OP(=O)([O-])O
Reaction SMILES (left to right): CC(C)=CCC/C(C)=C/CC/C(C)=C/COP(=O)([O-])OP(=O)([O-])[O-].[H]O[H]>>[H][C@@]12CCC(C)=C[C@]1([H])[C@@H](C(C)C)CC[C@@]2(C)O.O=P([O-])([O-])OP(=O)([O-])O
Status: approved, chemically balanced.

Enzymes curated in Swiss-Prot (3 proteins, 3 organisms):
- Psilocybe cubensis (Psychedelic mushroom) (Stropharia cubensis): cubA (A0A8H8CMW1; physiological direction left-to-right; experimental; PMID:37614035)
- Roseiflexus castenholzii (strain DSM 13941 / HLO8): Rcas_0622 (A7NH01; experimental; PMID:23307484, PMID:27666571, PMID:27829890)
- Streptomyces clavuligerus: SCLAV_p0068 (B5GW45; experimental; PMID:21276937)

Literature: PMID:21276937

Enzyme classification: EC 4.2.3.98, (+)-T-muurolol synthase
Cross-references: MetaCyc RXN-12833; KEGG R09898
Rhea entry RHEA:32011.
